3,3',4',5-tetrachloro-4-hydroxybiphenyl
Homo sapiens, Comparative Toxicogenomics Database, MeSH C111117

3,3',4',5-tetrachloro-4-hydroxybiphenyl results in increased activity of protein:
- NR1I3 (PMID 26231822)
